# Kell blood group glycoprotein
KEGG ortholog K06577
Symbol: KEL, CD238
EC: 3.4.24.-

Functional classification
  KEGG Orthology (KO) > Brite Hierarchies > Protein families: metabolism > Peptidases and inhibitors
  KEGG Orthology (KO) > Brite Hierarchies > Protein families: signaling and cellular processes > CD molecules
  Peptidases and inhibitors > Metallo peptidases > Family M13: neprilysin family
  CD molecules > Proteins

Genes in model organisms
  Homo sapiens (human): KEL
  Mus musculus (house mouse): Kel
  Rattus norvegicus (rat): Kel

References
  Lee S et al. Proteolytic processing of big endothelin-3 by the kell blood group protein. Blood 94:1440-50 (1999)
